Organism: Homo sapiens
Source: miRTarBase
Content: experimentally tested microRNA to target interactions; genes are those of the organism named

Weak evidence from HITS-CLIP, PMID 19536157 (1):
ABI2

Weak evidence from HITS-CLIP, PMID 23313552 (1):
- ZMIZ1 (zinc finger MIZ-type containing 1)

Weak evidence from HITS-CLIP, PMID 23824327 (12):
- EGFLAM (EGF like, fibronectin type III and laminin G domains)
- LAT2 (linker for activation of T cells family member 2)
- STK4 (serine/threonine kinase 4)
- CRTAP (cartilage associated protein)
- ARHGAP18 (Rho GTPase activating protein 18)
- ATP1B4 (ATPase Na+/K+ transporting family member beta 4)
- ING1 (inhibitor of growth family member 1)
- TMEM50A (transmembrane protein 50A)
- MIOX (myo-inositol oxygenase)
- CCDC149 (coiled-coil domain containing 149)
- LONRF2 (LON peptidase N-terminal domain and ring finger 2)
- RABGEF1 (RAB guanine nucleotide exchange factor 1)

Weak evidence from HITS-CLIP, PMID 28735896 (2):
AMFR, LAD1

Weak evidence from PAR-CLIP, PMID 20371350 (2):
- DNAJC24 (DnaJ heat shock protein family (Hsp40) member C24)
- POLDIP2 (DNA polymerase delta interacting protein 2)

Weak evidence from PAR-CLIP, PMID 21572407 (3):
EXT1, VMA21, RAB10

Weak evidence from PAR-CLIP, PMID 22012620 (5):
RAB32, INVS, TAFA3, OIP5, MCFD2

Weak evidence from PAR-CLIP, PMID 22100165 (1):
RPL12

Weak evidence from PAR-CLIP, PMID 23446348 (4):
NLRP9 TFPI ZNF207 ZNF703

Weak evidence from PAR-CLIP, PMID 23592263 (21):
ACADSB, ASB6, CDC5L, CDCA4, CEP120, COLGALT1, DCAF8, GATAD2A, GBA1, METTL22, MRPS27, NEGR1, PMP22, PRICKLE1, PTP4A1, RNASEK, TM6SF2, TPM3, UBE2Q1, WDR81, WNK2

Weak evidence from PAR-CLIP, PMID 24398324 (2):
E2F6, CASP16P

Weak evidence from PAR-CLIP, PMID 26701625 (18):
ATG9A, PKM, CAMTA2, IFFO2, G6PD, HSP90AB1, RAB1B, NPLOC4, NRGN, YWHAZ, SOCS7, CDKN1A, MEF2D, KLHDC10, HNRNPU, NUCB1, PISD, SUSD6

Weak evidence from PAR-CLIP, PMID 27292025 (4):
ATP5F1A, FUT1, PPP1R16B, PRR5-ARHGAP8

microRNA: hsa-miR-4648
